pinostrobin
Homo sapiens, Comparative Toxicogenomics Database, MeSH C411294

Pinostrobin results in increased expression of mRNA:
- AARS1, ACVR1, AIFM3, AREL1, ASNS, ATP5F1A, AXL, BAD, BBC3, BCL2L11, BMF, CALHM2, CAPN3, CBS, CD14, CD70, CDKN1A, CEBPB, CHAC1, CIDEB, CLDN7, CTH, CXCR4, DCPS, DDIT3, DDIT4, DNASE1, DNASE2, ELMO1, ERC1, ERCC2, ETV6, FANK1, FBH1, FCMR, FLCN, FOXA1, FOXO3, FYN, GADD45A, GRINA, GRN, HIP1, HLA-F, HMOX1, HSH2D, ID3, IFI16, ING4, INHBA, IRF7, ITGAM, ITPK1, KDM2B, LGALS2, MADD, MEF2A, MEF2D, MT3, MUTYH, NAIP, NINJ1, NISCH, NLRP1, NOS3, NR4A1, NTSR1, P2RX1, P2RX7, PDE1B, PELI3, PHLDA3, PIM2, PLAUR, PLXND1, PMP22, POU3F3, PPARA, PTK2B, QARS1, RET, RNF130, RNF216, RTKN, SCX, SELENOS, SERPINF1, SHARPIN, SHISA5, SLC25A6, SLC46A2, SLC7A11, SMAD3, STAR, STXBP1, SYCP2L, TAF10, TCIRG1, TMEM109, TMEM79, TNFSF14, TNFSF9, TRAP1, TRIB3, TRPM2, TRPV1, VEGFA, XBP1, ZNF746 (PMID 37777166)
- ATM, BAX, CASP8, CASP9, FAS, TP53 (PMID 37208425)
- BAK1, CASP3, SFRP5 (PMID 37164308)

Pinostrobin results in increased phosphorylation of protein:
- AHCTF1, CDC40, CDH1, DOC2B, FER1L4, GLB1, INO80, MRPL1, SCFD2, SCN2A, SFRP5, SLC10A5, SMIM7, STAP2, TMEM39A, TMPRSS4 (PMID 37164308)

Pinostrobin results in increased expression of protein:
- CASP3, PLD1, SFRP5, SLCO5A1 (PMID 37164308)
- BAX, CDKN1A, CDKN1B (PMID 37777166)
- ATM (PMID 37208425)

Pinostrobin results in decreased expression of protein:
- CRELD2, CTNNB1, PLEC (PMID 37164308)
- BCL2, CCNE1 (PMID 37777166)

Pinostrobin results in decreased expression of mRNA:
- BCL2L2, CTNNB1, MCL1, MIR410, MIR548AT (PMID 37164308)

Pinostrobin results in decreased activity of protein:
- ABCB1 (PMID 37259354)

Pinostrobin results in decreased phosphorylation of protein:
- FMO5 (PMID 37164308)

Interactions in context:
- ABCB1 protein results in decreased susceptibility to pinostrobin (PMID 37259354)
- pinostrobin inhibits the reaction [ABCB1 protein results in decreased susceptibility to Docetaxel] (PMID 37259354)
- pinostrobin inhibits the reaction [ABCB1 protein results in decreased susceptibility to Paclitaxel] (PMID 37259354)
- pinostrobin inhibits the reaction [ABCB1 protein results in decreased susceptibility to Vincristine] (PMID 37259354)
- [pinostrobin results in decreased activity of ABCB1 protein] which results in decreased export of calcein AM (PMID 37259354)
- [MIR410 mRNA co-treated with pinostrobin] results in increased expression of CASP3 mRNA (PMID 37164308)
- [MIR410 mRNA co-treated with pinostrobin] results in increased expression of CASP3 protein (PMID 37164308)
- pinostrobin inhibits the reaction [MIR410 mRNA results in increased expression of CTNNB1 mRNA] (PMID 37164308)
- pinostrobin inhibits the reaction [MIR410 mRNA results in increased expression of CTNNB1 protein] (PMID 37164308)
- pinostrobin results in increased expression of and affects the localization of FOXO3 protein (PMID 37777166)
- pinostrobin inhibits the reaction [MIR410 mRNA results in decreased expression of SFRP5 mRNA] (PMID 37164308)
- pinostrobin inhibits the reaction [MIR410 mRNA results in decreased expression of SFRP5 protein] (PMID 37164308)

Effects on cell and tissue processes:
- [MIR410 mRNA co-treated with pinostrobin] results in increased apoptotic process, in Blood, Cell Line, Tumor (PMID 37164308)
- [pinostrobin co-treated with Paclitaxel] results in increased apoptotic process, in HeLa Cells (PMID 37259354)
- [pinostrobin co-treated with Paclitaxel] results in increased apoptotic process, in Epithelium, Cell Line, Tumor (PMID 37259354)
- [pinostrobin co-treated with Vincristine] results in increased apoptotic process, in HeLa Cells (PMID 37259354)
- [pinostrobin co-treated with Vincristine] results in increased apoptotic process, in Epithelium, Cell Line, Tumor (PMID 37259354)
- pinostrobin results in increased apoptotic process, in Myeloid Cells, Cell Line, Tumor (PMID 37777166)
- pinostrobin results in increased apoptotic process, in Blood, Cell Line, Tumor (PMID 37164308, 37208425)
- pinostrobin inhibits the reaction [Verapamil results in increased ATP-dependent activity], in Cell-Free System (PMID 37259354)
- pinostrobin results in decreased ATP-dependent activity, in Cell-Free System (PMID 37259354)
- pinostrobin results in decreased cell growth, in Myeloid Cells, Cell Line, Tumor (PMID 37777166)
- pinostrobin results in decreased cell population proliferation, in Myeloid Cells, Cell Line, Tumor (PMID 37777166)
- pinostrobin results in decreased cell population proliferation, in Epithelium, Cell Line, Tumor (PMID 37259354)
- [Cytarabine co-treated with pinostrobin] results in decreased cellular metabolic process, in Myeloid Cells, Cell Line, Tumor (PMID 37777166)
- Cytarabine promotes the reaction [pinostrobin results in decreased cellular metabolic process], in Myeloid Cells, Cell Line, Tumor (PMID 37777166)
- [Cytarabine results in increased susceptibility to pinostrobin] which results in decreased cellular metabolic process, in Myeloid Cells, Cell Line, Tumor (PMID 37777166)
- Daunorubicin promotes the reaction [pinostrobin results in decreased cellular metabolic process], in Blood, Cell Line, Tumor (PMID 37164308)
- FOXO3 protein affects the reaction [pinostrobin results in decreased cellular metabolic process], in Myeloid Cells, Cell Line, Tumor (PMID 37777166)
- pinostrobin promotes the reaction [Cytarabine results in decreased cellular metabolic process], in Myeloid Cells, Cell Line, Tumor (PMID 37777166)
- pinostrobin promotes the reaction [Daunorubicin results in decreased cellular metabolic process], in Blood, Cell Line, Tumor (PMID 37164308)
- pinostrobin results in decreased cellular metabolic process, in Myeloid Cells, Cell Line, Tumor (PMID 37777166)
- pinostrobin results in decreased cellular metabolic process, in THP-1 Cells (PMID 37777166)
- pinostrobin results in decreased cellular metabolic process, in U937 Cells (PMID 37777166)
- pinostrobin results in decreased cellular metabolic process, in HL-60 Cells (PMID 37777166)
- pinostrobin results in decreased cellular metabolic process, in Blood, Cell Line, Tumor (PMID 37164308, 37208425)
- [pinostrobin affects mitotic cell cycle process] which results in decreased G2/M transition of mitotic cell cycle, in Myeloid Cells, Cell Line, Tumor (PMID 37777166)
- pinostrobin affects mitotic cell cycle process, in Myeloid Cells, Cell Line, Tumor (PMID 37777166)
- pinostrobin affects mitotic cell cycle process, in Blood, Cell Line, Tumor (PMID 37208425)
- [pinostrobin affects mitotic cell cycle process] which results in decreased mitotic S phase, in Myeloid Cells, Cell Line, Tumor (PMID 37777166)
- [pinostrobin affects mitotic cell cycle process] which results in increased mitotic G1 phase, in Myeloid Cells, Cell Line, Tumor (PMID 37777166)
- [pinostrobin co-treated with Paclitaxel] affects mitotic cell cycle process, in HeLa Cells (PMID 37259354)
- [[pinostrobin co-treated with Paclitaxel] affects mitotic cell cycle process] which results in decreased mitotic G1 phase, in HeLa Cells (PMID 37259354)
- [pinostrobin co-treated with Vincristine] affects mitotic cell cycle process, in HeLa Cells (PMID 37259354)
- [[pinostrobin co-treated with Vincristine] affects mitotic cell cycle process] which results in decreased mitotic G1 phase, in HeLa Cells (PMID 37259354)
- pinostrobin affects protein import into nucleus, in Myeloid Cells, Cell Line, Tumor (PMID 37777166)
- [pinostrobin affects protein import into nucleus] which results in increased import of FOXO3 protein, in Myeloid Cells, Cell Line, Tumor (PMID 37777166)
